Type: synthetic organic

Targets:
1. D2 receptor [DRD2] (agonist, biased agonist; pKi 8.3; human; PMID 22025698)
2. D2 receptor [DRD2] (agonist, biased agonist; pEC50 8.9; human; PMID 22025698)

Ligand: UNC0006